Gjb1 (MGI:MGI:95719)
GO-CAM causal activity model. Organism: Mus musculus.

Annotated activities:
- Gjb1 has identical protein binding; input Gjb1 [physical interaction: PMID 20578039]
Other statements:
- Gjb1 (located in cytoplasm (part of luminal epithelial cell of mammary gland)) [direct assay: PMID 20089884]
- Gjb1 (located in gap junction (part of luminal epithelial cell of mammary gland)) [direct assay: PMID 20089884]
- Gjb1 (located in plasma membrane (part of pancreas; part of acinar cell)) [direct assay: PMID 12829745]